# Lysine regulon

Organism: Lactobacillus delbrueckii subsp. bulgaricus ATCC BAA-365
Source: RegPrecise 3
Regulator type: RNA regulatory element
Size: 2 genes in 1 operons
Method: comparative genomics reconstruction; positions are relative to the first gene's start codon

Regulated operons:
- lysX-lysY. Element: CCAATACAATAGAGG... at -297 (score 78.2). Genes: lysX (LBUL_0145): Predicted lysine ABC transporter, fusion of binding protein and permease protein; lysY (LBUL_0144): Predicted lysine ABC transporter, ATPase component.

Biological process: Lysine biosynthesis
Effector: Lysine
Regulator family: RF00168
Regulog: Lysine - Lactobacillaceae
